One subsystem of iCHOv1, a genome-scale metabolic model of Cricetulus griseus: 88 reactions and 26 genes.

- 10-formyltetrahydrofolate-[Glu](5) [cytosol] => 10-formyltetrahydrofolate-[Glu](5) [lysosome]. 5-glutamyl-10FTHF transport, lysosomal, no gene assigned.
- 10-formyltetrahydrofolate-[Glu](6) [cytosol] => 10-formyltetrahydrofolate-[Glu](6) [lysosome]. 6-glutamyl-10FTHF transport, lysosomal, no gene assigned.
- 10-formyltetrahydrofolate-[Glu](7) [cytosol] => 10-formyltetrahydrofolate-[Glu](7) [lysosome]. 7-glutamyl-10FTHF transport, lysosomal, no gene assigned.
- 10-Formyltetrahydrofolate [cytosol] <=> 10-Formyltetrahydrofolate [lysosome]. 10-Formyltetrahydrofolate lysosomal transport via diffusion, no gene assigned.
- 4-Aminobutanoate [lysosome] + H+ [lysosome] <=> 4-Aminobutanoate [cytosol] + H+ [cytosol]. 4-aminobutyrate reversible transport in via proton symport (lysosome), encoded by LOC100765800 or LOC100766093.
- Pentaglutamyl folate (DHF) [cytosol] => Pentaglutamyl folate (DHF) [lysosome]. 5-glutamyl-DHF transport, lysosomal, no gene assigned.
- Pentaglutamyl folate (THF) [cytosol] => Pentaglutamyl folate (THF) [lysosome]. 5-glutamyl-THF transport, lysosomal, no gene assigned.
- Haxglutamyl folate (DHF) [cytosol] => Haxglutamyl folate (DHF) [lysosome]. 6-glutamyl-DHF transport, lysosomal, no gene assigned.
- Hexaglutamyl folate (THF) [cytosol] => Hexaglutamyl folate (THF) [lysosome]. 6-glutamyl-THF transport, lysosomal, no gene assigned.
- Heptaglutamyl folate (DHF) [cytosol] => Heptaglutamyl folate (DHF) [lysosome]. 7-glutamyl-DHF transport, lysosomal, no gene assigned.
- Heptaglutamyl folate (THF) [cytosol] => Heptaglutamyl folate (THF) [lysosome]. 7-glutamyl-THF transport, lysosomal, no gene assigned.
- Alpha GalNAc globoside [cytosol] <=> Alpha GalNAc globoside [lysosome]. Acgagbside hs intracellular transport, no gene assigned.
- Beta GalNAc globoside [cytosol] <=> Beta GalNAc globoside [lysosome]. Acgbgbside hs intracellular transport, no gene assigned.
- N-Acetyl-D-galactosamine [lysosome] => N-Acetyl-D-galactosamine [cytosol]. N-acetyl-galactosamine lysosomal efflux, no gene assigned.
- N-Acetyl-D-glucosamine [lysosome] <=> N-Acetyl-D-glucosamine [cytosol]. N-acetyl-glucosamine lysosomal efflux, no gene assigned.
- Adenosine [lysosome] <=> Adenosine [cytosol]. Adenosine facilated transport from lysosome, encoded by Slc29a3.
- N-Acetylneuraminate [cytosol] + H+ [cytosol] <=> N-Acetylneuraminate [lysosome] + H+ [lysosome]. N-acetylneuraminate transport into lysososme, encoded by Slc17a5.
- Adenine [lysosome] <=> Adenine [cytosol]. Adenine facilated transport from lysosome, encoded by Slc29a3.
- ATP [cytosol] + H2O [cytosol] + 3 H+ [cytosol] => ADP [cytosol] + 4 H+ [lysosome] + Phosphate [cytosol]. V-type ATPase, H+ transporting, lysosomal (EC 3.6.3.14), encoded by ((Atp6v0a4 and Atp6v0b and Atp6v0c and Atp6v0e1 and Atp6v0d2) or (Atp6v0a4 and Atp6v0b and Atp6v0c and Atp6v0e1 and Atp6v0d1) or (Atp6v0b and Atp6v0c and Atp6v0e1 and Atp6v0a1 and Atp6v0d2) or (Atp6v0b and Atp6v0c and Atp6v0e1 and Atp6v0a1 and Atp6v0d1) or (Atp6v0b and Atp6v0c and Atp6v0e1 and Atp6v0a4 and Atp6v0d2) or (Atp6v0b and Atp6v0c and Atp6v0e1 and Tcirg1 and Atp6v0d1) or (Atp6v0b and Atp6v0c and Atp6v0e1 and Atp6v0d2 and Atp6v0a4) or (Atp6v0b and Atp6v0c and Atp6v0e1 and Atp6v0d1 and Atp6v0a2) or (Atp6v0b and Atp6v0c and Atp6v0e1 and Tcirg1 and Atp6v0d2) or (Atp6v0b and Atp6v0c and Atp6v0e1 and Atp6v0a4 and Atp6v0d1) or (Atp6v0b and Atp6v0c and Atp6v0e1 and Atp6v0d2 and Atp6v0a2) or (Atp6v0b and Atp6v0c and Atp6v0e1 and Atp6v0d1 and Atp6v0a4) or (Atp6v0b and Atp6v0c and Atp6v0e1 and Tcirg1 and Atp6v0d2) or (Atp6v0b and Atp6v0c and Atp6v0e1 and Tcirg1 and Atp6v0d1)) and ((Atp6v1d and Atp6v1f and Atp6v1e1 and Atp6v1c2 and Atp6v1a and Atp6v1h and Atp6v1g1 and Atp6v1b2) or (Atp6v1d and Atp6v1f and Atp6v1g3 and Atp6v1c2 and Atp6v1b1 and Atp6v1e2 and Atp6v1h and Atp6v1a) or (Atp6v1d and Atp6v1h and Atp6v1f and Atp6v1g2 and Atp6v1e2 and Atp6v1a and Atp6v1b2 and Atp6v1c1) or (Atp6v1d and Atp6v1f and Atp6v1c2 and Atp6v1g2 and Atp6v1a and Atp6v1e2 and Atp6v1h and Atp6v1b2) or (Atp6v1d and Atp6v1f and Atp6v1g2 and Atp6v1h and Atp6v1e1 and Atp6v1c1 and Atp6v1a and Atp6v1b2) or (Atp6v1d and Atp6v1h and Atp6v1f and Atp6v1g2 and Atp6v1e1 and Atp6v1a and Atp6v1c1 and Atp6v1b2) or (Atp6v1d and Atp6v1h and Atp6v1f and Atp6v1g3 and Atp6v1e1 and Atp6v1b1 and Atp6v1a and Atp6v1c1) or (Atp6v1d and Atp6v1f and Atp6v1c2 and Atp6v1e2 and Atp6v1g3 and Atp6v1h and Atp6v1a and Atp6v1b2) or (Atp6v1d and Atp6v1f and Atp6v1g3 and Atp6v1e1 and Atp6v1b1 and Atp6v1a and Atp6v1h and Atp6v1c1) or (Atp6v1d and Atp6v1f and Atp6v1h and Atp6v1e1 and Atp6v1c2 and Atp6v1g2 and Atp6v1b1 and Atp6v1a) or (Atp6v1d and Atp6v1f and Atp6v1g2 and Atp6v1c1 and Atp6v1a and Atp6v1e2 and Atp6v1h and Atp6v1b2) or (Atp6v1d and Atp6v1h and Atp6v1f and Atp6v1a and Atp6v1e2 and Atp6v1g1 and Atp6v1c1 and Atp6v1b2) or (Atp6v1d and Atp6v1h and Atp6v1f and Atp6v1g2 and Atp6v1c2 and Atp6v1b1 and Atp6v1e2 and Atp6v1a) or (Atp6v1d and Atp6v1f and Atp6v1g2 and Atp6v1b1 and Atp6v1e1 and Atp6v1c1 and Atp6v1a and Atp6v1h) or (Atp6v1d and Atp6v1f and Atp6v1e2 and Atp6v1g3 and Atp6v1h and Atp6v1a and Atp6v1b2 and Atp6v1c1) or (Atp6v1d and Atp6v1h and Atp6v1f and Atp6v1g2 and Atp6v1e2 and Atp6v1c1 and Atp6v1a and Atp6v1b2) or (Atp6v1d and Atp6v1f and Atp6v1h and Atp6v1e1 and Atp6v1b1 and Atp6v1a and Atp6v1g3 and Atp6v1c1) or (Atp6v1d and Atp6v1h and Atp6v1f and Atp6v1g2 and Atp6v1e1 and Atp6v1c1 and Atp6v1b1 and Atp6v1a) or (Atp6v1d and Atp6v1f and Atp6v1e1 and Atp6v1a and Atp6v1h and Atp6v1g3 and Atp6v1c1 and Atp6v1b2) or (Atp6v1d and Atp6v1h and Atp6v1f and Atp6v1g2 and Atp6v1b1 and Atp6v1e2 and Atp6v1c1 and Atp6v1a) or (Atp6v1d and Atp6v1f and Atp6v1g2 and Atp6v1e2 and Atp6v1h and Atp6v1a and Atp6v1b2 and Atp6v1c1) or (Atp6v1d and Atp6v1h and Atp6v1f and Atp6v1b1 and Atp6v1a and Atp6v1e2 and Atp6v1g1 and Atp6v1c1) or (Atp6v1d and Atp6v1h and Atp6v1f and Atp6v1g2 and Atp6v1b1 and Atp6v1e2 and Atp6v1c1 and Atp6v1a) or (Atp6v1d and Atp6v1f and Atp6v1g3 and Atp6v1c2 and Atp6v1b1 and Atp6v1a and Atp6v1e2 and Atp6v1h) or (Atp6v1d and Atp6v1f and Atp6v1c2 and Atp6v1b1 and Atp6v1e2 and Atp6v1g3 and Atp6v1h and Atp6v1a) or (Atp6v1d and Atp6v1f and Atp6v1g2 and Atp6v1b1 and Atp6v1h and Atp6v1e1 and Atp6v1a and Atp6v1c1) or (Atp6v1d and Atp6v1h and Atp6v1f and Atp6v1g3 and Atp6v1e1 and Atp6v1c1 and Atp6v1a and Atp6v1b2) or (Atp6v1d and Atp6v1h and Atp6v1f and Atp6v1g3 and Atp6v1e2 and Atp6v1a and Atp6v1b2 and Atp6v1c1) or (Atp6v1d and Atp6v1f and Atp6v1g3 and Atp6v1e1 and Atp6v1a and Atp6v1h and Atp6v1c1 and Atp6v1b2) or (Atp6v1d and Atp6v1h and Atp6v1f and Atp6v1b1 and Atp6v1e2 and Atp6v1g3 and Atp6v1c1 and Atp6v1a) or (Atp6v1d and Atp6v1f and Atp6v1e2 and Atp6v1g3 and Atp6v1h and Atp6v1c1 and Atp6v1a and Atp6v1b2) or (Atp6v1d and Atp6v1f and Atp6v1c2 and Atp6v1g2 and Atp6v1b1 and Atp6v1e2 and Atp6v1h and Atp6v1a) or (Atp6v1d and Atp6v1h and Atp6v1f and Atp6v1g3 and Atp6v1e1 and Atp6v1c2 and Atp6v1a and Atp6v1b2) or (Atp6v1d and Atp6v1h and Atp6v1f and Atp6v1c2 and Atp6v1a and Atp6v1e2 and Atp6v1g1 and Atp6v1b2) or (Atp6v1d and Atp6v1f and Atp6v1c1 and Atp6v1g2 and Atp6v1a and Atp6v1e2 and Atp6v1h and Atp6v1b2) or (Atp6v1d and Atp6v1f and Atp6v1g3 and Atp6v1b1 and Atp6v1e2 and Atp6v1h and Atp6v1c1 and Atp6v1a) or (Atp6v1d and Atp6v1h and Atp6v1f and Atp6v1e1 and Atp6v1g2 and Atp6v1b1 and Atp6v1a and Atp6v1c1) or (Atp6v1d and Atp6v1f and Atp6v1h and Atp6v1g3 and Atp6v1e1 and Atp6v1c2 and Atp6v1a and Atp6v1b2) or (Atp6v1d and Atp6v1h and Atp6v1f and Atp6v1e1 and Atp6v1c1 and Atp6v1a and Atp6v1g3 and Atp6v1b2) or (Atp6v1d and Atp6v1h and Atp6v1f and Atp6v1g2 and Atp6v1e2 and Atp6v1c1 and Atp6v1a and Atp6v1b2) or (Atp6v1d and Atp6v1f and Atp6v1g2 and Atp6v1h and Atp6v1e1 and Atp6v1a and Atp6v1b2 and Atp6v1c1) or (Atp6v1d and Atp6v1f and Atp6v1g2 and Atp6v1e1 and Atp6v1c1 and Atp6v1a and Atp6v1h and Atp6v1b2) or (Atp6v1d and Atp6v1f and Atp6v1g2 and Atp6v1e2 and Atp6v1h and Atp6v1a and Atp6v1b2 and Atp6v1c1) or (Atp6v1d and Atp6v1f and Atp6v1g3 and Atp6v1e1 and Atp6v1c1 and Atp6v1a and Atp6v1h and Atp6v1b2) or (Atp6v1d and Atp6v1f and Atp6v1g3 and Atp6v1e2 and Atp6v1h and Atp6v1c1 and Atp6v1a and Atp6v1b2) or (Atp6v1d and Atp6v1f and Atp6v1e1 and Atp6v1c1 and Atp6v1a and Atp6v1h and Atp6v1g1 and Atp6v1b2) or (Atp6v1d and Atp6v1f and Atp6v1g2 and Atp6v1b1 and Atp6v1h and Atp6v1e1 and Atp6v1c1 and Atp6v1a) or (Atp6v1d and Atp6v1f and Atp6v1e1 and Atp6v1c2 and Atp6v1a and Atp6v1h and Atp6v1g3 and Atp6v1b2) or (Atp6v1d and Atp6v1h and Atp6v1f and Atp6v1e1 and Atp6v1c2 and Atp6v1a and Atp6v1g1 and Atp6v1b2) or (Atp6v1d and Atp6v1f and Atp6v1g3 and Atp6v1b1 and Atp6v1e2 and Atp6v1h and Atp6v1a and Atp6v1c1) or (Atp6v1d and Atp6v1f and Atp6v1h and Atp6v1g3 and Atp6v1e1 and Atp6v1b1 and Atp6v1a and Atp6v1c1) or (Atp6v1d and Atp6v1f and Atp6v1h and Atp6v1e1 and Atp6v1a and Atp6v1g3 and Atp6v1c1 and Atp6v1b2) or (Atp6v1d and Atp6v1f and Atp6v1a and Atp6v1e2 and Atp6v1h and Atp6v1g1 and Atp6v1c1 and Atp6v1b2) or (Atp6v1d and Atp6v1f and Atp6v1g2 and Atp6v1b1 and Atp6v1e2 and Atp6v1h and Atp6v1c1 and Atp6v1a) or (Atp6v1d and Atp6v1f and Atp6v1h and Atp6v1g3 and Atp6v1e1 and Atp6v1c1 and Atp6v1b1 and Atp6v1a) or (Atp6v1d and Atp6v1h and Atp6v1f and Atp6v1e1 and Atp6v1c2 and Atp6v1g2 and Atp6v1a and Atp6v1b2) or (Atp6v1d and Atp6v1f and Atp6v1g2 and Atp6v1b1 and Atp6v1h and Atp6v1e1 and Atp6v1a and Atp6v1c1) or (Atp6v1d and Atp6v1f and Atp6v1c2 and Atp6v1a and Atp6v1e2 and Atp6v1h and Atp6v1g1 and Atp6v1b2) or (Atp6v1d and Atp6v1h and Atp6v1f and Atp6v1e1 and Atp6v1c1 and Atp6v1a and Atp6v1g1 and Atp6v1b2) or (Atp6v1d and Atp6v1h and Atp6v1f and Atp6v1b1 and Atp6v1g3 and Atp6v1e1 and Atp6v1c1 and Atp6v1a) or (Atp6v1d and Atp6v1h and Atp6v1f and Atp6v1c1 and Atp6v1b1 and Atp6v1a and Atp6v1e2 and Atp6v1g1) or (Atp6v1d and Atp6v1f and Atp6v1e1 and Atp6v1c2 and Atp6v1b1 and Atp6v1a and Atp6v1h and Atp6v1g3) or (Atp6v1d and Atp6v1h and Atp6v1f and Atp6v1g2 and Atp6v1b1 and Atp6v1e2 and Atp6v1a and Atp6v1c1) or (Atp6v1d and Atp6v1h and Atp6v1f and Atp6v1c2 and Atp6v1b1 and Atp6v1a and Atp6v1e2 and Atp6v1g1) or (Atp6v1d and Atp6v1f and Atp6v1h and Atp6v1e1 and Atp6v1c2 and Atp6v1a and Atp6v1g3 and Atp6v1b2) or (Atp6v1d and Atp6v1f and Atp6v1c2 and Atp6v1a and Atp6v1e2 and Atp6v1h and Atp6v1g3 and Atp6v1b2) or (Atp6v1d and Atp6v1f and Atp6v1g2 and Atp6v1h and Atp6v1e1 and Atp6v1a and Atp6v1b2 and Atp6v1c1) or (Atp6v1d and Atp6v1f and Atp6v1g2 and Atp6v1h and Atp6v1e1 and Atp6v1c2 and Atp6v1a and Atp6v1b2) or (Atp6v1d and Atp6v1f and Atp6v1g3 and Atp6v1c2 and Atp6v1a and Atp6v1e2 and Atp6v1h and Atp6v1b2) or (Atp6v1d and Atp6v1f and Atp6v1e1 and Atp6v1c1 and Atp6v1a and Atp6v1h and Atp6v1g3 and Atp6v1b2) or (Atp6v1d and Atp6v1h and Atp6v1f and Atp6v1g3 and Atp6v1b1 and Atp6v1e2 and Atp6v1c1 and Atp6v1a) or (Atp6v1d and Atp6v1f and Atp6v1h and Atp6v1c2 and Atp6v1b1 and Atp6v1a and Atp6v1e2 and Atp6v1g1) or (Atp6v1d and Atp6v1h and Atp6v1f and Atp6v1e2 and Atp6v1g3 and Atp6v1a and Atp6v1b2 and Atp6v1c1) or (Atp6v1d and Atp6v1h and Atp6v1f and Atp6v1c2 and Atp6v1e2 and Atp6v1g3 and Atp6v1a and Atp6v1b2) or (Atp6v1d and Atp6v1f and Atp6v1b1 and Atp6v1g1 and Atp6v1h and Atp6v1e1 and Atp6v1c1 and Atp6v1a) or (Atp6v1d and Atp6v1h and Atp6v1f and Atp6v1e1 and Atp6v1c1 and Atp6v1b1 and Atp6v1a and Atp6v1g1) or (Atp6v1d and Atp6v1f and Atp6v1g2 and Atp6v1b1 and Atp6v1a and Atp6v1e2 and Atp6v1h and Atp6v1c1) or (Atp6v1d and Atp6v1f and Atp6v1h and Atp6v1g3 and Atp6v1e1 and Atp6v1c2 and Atp6v1b1 and Atp6v1a) or (Atp6v1d and Atp6v1f and Atp6v1b1 and Atp6v1g1 and Atp6v1h and Atp6v1e1 and Atp6v1a and Atp6v1c1) or (Atp6v1d and Atp6v1f and Atp6v1g1 and Atp6v1h and Atp6v1e1 and Atp6v1a and Atp6v1b2 and Atp6v1c1) or (Atp6v1d and Atp6v1f and Atp6v1e1 and Atp6v1c2 and Atp6v1b1 and Atp6v1a and Atp6v1h and Atp6v1g1) or (Atp6v1d and Atp6v1h and Atp6v1f and Atp6v1g2 and Atp6v1c2 and Atp6v1e2 and Atp6v1a and Atp6v1b2) or (Atp6v1d and Atp6v1f and Atp6v1e1 and Atp6v1c2 and Atp6v1g2 and Atp6v1b1 and Atp6v1a and Atp6v1h) or (Atp6v1d and Atp6v1f and Atp6v1b1 and Atp6v1e2 and Atp6v1g3 and Atp6v1h and Atp6v1a and Atp6v1c1) or (Atp6v1d and Atp6v1f and Atp6v1b1 and Atp6v1g3 and Atp6v1e1 and Atp6v1c1 and Atp6v1a and Atp6v1h) or (Atp6v1d and Atp6v1h and Atp6v1f and Atp6v1g3 and Atp6v1c2 and Atp6v1b1 and Atp6v1e2 and Atp6v1a) or (Atp6v1d and Atp6v1h and Atp6v1f and Atp6v1e1 and Atp6v1b1 and Atp6v1a and Atp6v1g3 and Atp6v1c1) or (Atp6v1d and Atp6v1h and Atp6v1f and Atp6v1g3 and Atp6v1e2 and Atp6v1c1 and Atp6v1a and Atp6v1b2) or (Atp6v1d and Atp6v1f and Atp6v1e1 and Atp6v1b1 and Atp6v1a and Atp6v1h and Atp6v1g1 and Atp6v1c1) or (Atp6v1d and Atp6v1f and Atp6v1g2 and Atp6v1c2 and Atp6v1b1 and Atp6v1e2 and Atp6v1h and Atp6v1a) or (Atp6v1d and Atp6v1f and Atp6v1h and Atp6v1e1 and Atp6v1c1 and Atp6v1a and Atp6v1g3 and Atp6v1b2) or (Atp6v1d and Atp6v1f and Atp6v1c2 and Atp6v1g2 and Atp6v1e2 and Atp6v1h and Atp6v1a and Atp6v1b2) or (Atp6v1d and Atp6v1f and Atp6v1g2 and Atp6v1b1 and Atp6v1e2 and Atp6v1h and Atp6v1a and Atp6v1c1) or (Atp6v1d and Atp6v1h and Atp6v1f and Atp6v1e1 and Atp6v1a and Atp6v1g1 and Atp6v1c1 and Atp6v1b2) or (Atp6v1d and Atp6v1f and Atp6v1g2 and Atp6v1b1 and Atp6v1a and Atp6v1e2 and Atp6v1h and Atp6v1c1) or (Atp6v1d and Atp6v1f and Atp6v1g2 and Atp6v1b1 and Atp6v1h and Atp6v1e1 and Atp6v1c1 and Atp6v1a) or (Atp6v1d and Atp6v1h and Atp6v1f and Atp6v1g2 and Atp6v1e1 and Atp6v1c1 and Atp6v1a and Atp6v1b2) or (Atp6v1d and Atp6v1f and Atp6v1g2 and Atp6v1h and Atp6v1e1 and Atp6v1c1 and Atp6v1a and Atp6v1b2) or (Atp6v1d and Atp6v1f and Atp6v1g3 and Atp6v1c1 and Atp6v1a and Atp6v1e2 and Atp6v1h and Atp6v1b2) or (Atp6v1d and Atp6v1h and Atp6v1f and Atp6v1g3 and Atp6v1e1 and Atp6v1a and Atp6v1c1 and Atp6v1b2) or (Atp6v1d and Atp6v1f and Atp6v1g2 and Atp6v1c2 and Atp6v1a and Atp6v1e2 and Atp6v1h and Atp6v1b2) or (Atp6v1d and Atp6v1f and Atp6v1g3 and Atp6v1e2 and Atp6v1h and Atp6v1a and Atp6v1b2 and Atp6v1c1) or (Atp6v1d and Atp6v1f and Atp6v1g2 and Atp6v1e1 and Atp6v1a and Atp6v1h and Atp6v1b2 and Atp6v1c1) or (Atp6v1d and Atp6v1f and Atp6v1g2 and Atp6v1b1 and Atp6v1e1 and Atp6v1a and Atp6v1h and Atp6v1c1) or (Atp6v1d and Atp6v1f and Atp6v1h and Atp6v1c2 and Atp6v1a and Atp6v1e2 and Atp6v1g1 and Atp6v1b2) or (Atp6v1d and Atp6v1f and Atp6v1g3 and Atp6v1c1 and Atp6v1b1 and Atp6v1a and Atp6v1e2 and Atp6v1h) or (Atp6v1d and Atp6v1h and Atp6v1f and Atp6v1g2 and Atp6v1b1 and Atp6v1e2 and Atp6v1a and Atp6v1c1) or (Atp6v1d and Atp6v1f and Atp6v1g3 and Atp6v1a and Atp6v1e2 and Atp6v1h and Atp6v1c1 and Atp6v1b2) or (Atp6v1d and Atp6v1f and Atp6v1g3 and Atp6v1e1 and Atp6v1c1 and Atp6v1b1 and Atp6v1a and Atp6v1h) or (Atp6v1d and Atp6v1h and Atp6v1f and Atp6v1g3 and Atp6v1e1 and Atp6v1c2 and Atp6v1b1 and Atp6v1a) or (Atp6v1d and Atp6v1f and Atp6v1h and Atp6v1g3 and Atp6v1e1 and Atp6v1a and Atp6v1c1 and Atp6v1b2) or (Atp6v1d and Atp6v1h and Atp6v1f and Atp6v1g2 and Atp6v1e2 and Atp6v1a and Atp6v1b2 and Atp6v1c1) or (Atp6v1d and Atp6v1f and Atp6v1h and Atp6v1b1 and Atp6v1a and Atp6v1e2 and Atp6v1g1 and Atp6v1c1) or (Atp6v1d and Atp6v1f and Atp6v1h and Atp6v1g3 and Atp6v1e1 and Atp6v1c1 and Atp6v1a and Atp6v1b2) or (Atp6v1d and Atp6v1f and Atp6v1e1 and Atp6v1c2 and Atp6v1g2 and Atp6v1a and Atp6v1h and Atp6v1b2) or (Atp6v1d and Atp6v1f and Atp6v1c1 and Atp6v1g2 and Atp6v1b1 and Atp6v1a and Atp6v1e2 and Atp6v1h) or (Atp6v1d and Atp6v1h and Atp6v1f and Atp6v1g3 and Atp6v1c2 and Atp6v1e2 and Atp6v1a and Atp6v1b2) or (Atp6v1d and Atp6v1f and Atp6v1h and Atp6v1e1 and Atp6v1c2 and Atp6v1b1 and Atp6v1a and Atp6v1g3) or (Atp6v1d and Atp6v1h and Atp6v1f and Atp6v1e1 and Atp6v1c2 and Atp6v1b1 and Atp6v1a and Atp6v1g1) or (Atp6v1d and Atp6v1f and Atp6v1c1 and Atp6v1a and Atp6v1e2 and Atp6v1h and Atp6v1g3 and Atp6v1b2) or (Atp6v1d and Atp6v1f and Atp6v1e1 and Atp6v1a and Atp6v1h and Atp6v1g1 and Atp6v1c1 and Atp6v1b2) or (Atp6v1d and Atp6v1h and Atp6v1f and Atp6v1g2 and Atp6v1e1 and Atp6v1b1 and Atp6v1a and Atp6v1c1) or (Atp6v1d and Atp6v1f and Atp6v1g2 and Atp6v1h and Atp6v1e1 and Atp6v1c2 and Atp6v1b1 and Atp6v1a) or (Atp6v1d and Atp6v1f and Atp6v1c1 and Atp6v1a and Atp6v1e2 and Atp6v1h and Atp6v1g1 and Atp6v1b2) or (Atp6v1d and Atp6v1f and Atp6v1b1 and Atp6v1a and Atp6v1e2 and Atp6v1h and Atp6v1g1 and Atp6v1c1) or (Atp6v1d and Atp6v1f and Atp6v1g2 and Atp6v1e2 and Atp6v1h and Atp6v1c1 and Atp6v1a and Atp6v1b2) or (Atp6v1d and Atp6v1h and Atp6v1f and Atp6v1e1 and Atp6v1c2 and Atp6v1g2 and Atp6v1b1 and Atp6v1a) or (Atp6v1d and Atp6v1h and Atp6v1f and Atp6v1e2 and Atp6v1g3 and Atp6v1c1 and Atp6v1a and Atp6v1b2) or (Atp6v1d and Atp6v1f and Atp6v1e1 and Atp6v1b1 and Atp6v1a and Atp6v1h and Atp6v1g3 and Atp6v1c1) or (Atp6v1d and Atp6v1h and Atp6v1f and Atp6v1c1 and Atp6v1a and Atp6v1e2 and Atp6v1g1 and Atp6v1b2) or (Atp6v1d and Atp6v1f and Atp6v1g2 and Atp6v1e1 and Atp6v1c1 and Atp6v1a and Atp6v1h and Atp6v1b2) or (Atp6v1d and Atp6v1f and Atp6v1g1 and Atp6v1h and Atp6v1e1 and Atp6v1c1 and Atp6v1a and Atp6v1b2) or (Atp6v1d and Atp6v1h and Atp6v1f and Atp6v1e1 and Atp6v1c1 and Atp6v1g2 and Atp6v1b1 and Atp6v1a) or (Atp6v1d and Atp6v1f and Atp6v1g3 and Atp6v1b1 and Atp6v1a and Atp6v1e2 and Atp6v1h and Atp6v1c1) or (Atp6v1d and Atp6v1f and Atp6v1g3 and Atp6v1e1 and Atp6v1c2 and Atp6v1a and Atp6v1h and Atp6v1b2) or (Atp6v1d and Atp6v1f and Atp6v1g2 and Atp6v1a and Atp6v1e2 and Atp6v1h and Atp6v1c1 and Atp6v1b2) or (Atp6v1d and Atp6v1f and Atp6v1g2 and Atp6v1c2 and Atp6v1e2 and Atp6v1h and Atp6v1a and Atp6v1b2) or (Atp6v1d and Atp6v1f and Atp6v1h and Atp6v1c1 and Atp6v1b1 and Atp6v1a and Atp6v1e2 and Atp6v1g1) or (Atp6v1d and Atp6v1h and Atp6v1f and Atp6v1e1 and Atp6v1c2 and Atp6v1a and Atp6v1g3 and Atp6v1b2) or (Atp6v1d and Atp6v1h and Atp6v1f and Atp6v1c2 and Atp6v1g2 and Atp6v1b1 and Atp6v1e2 and Atp6v1a) or (Atp6v1d and Atp6v1f and Atp6v1g2 and Atp6v1e1 and Atp6v1a and Atp6v1h and Atp6v1b2 and Atp6v1c1) or (Atp6v1d and Atp6v1f and Atp6v1g2 and Atp6v1c2 and Atp6v1b1 and Atp6v1a and Atp6v1e2 and Atp6v1h) or (Atp6v1d and Atp6v1f and Atp6v1h and Atp6v1e1 and Atp6v1c2 and Atp6v1a and Atp6v1g1 and Atp6v1b2) or (Atp6v1d and Atp6v1f and Atp6v1c2 and Atp6v1g2 and Atp6v1b1 and Atp6v1a and Atp6v1e2 and Atp6v1h) or (Atp6v1d and Atp6v1h and Atp6v1f and Atp6v1c2 and Atp6v1g2 and Atp6v1e2 and Atp6v1a and Atp6v1b2) or (Atp6v1d and Atp6v1f and Atp6v1b1 and Atp6v1e2 and Atp6v1g3 and Atp6v1h and Atp6v1c1 and Atp6v1a) or (Atp6v1d and Atp6v1f and Atp6v1h and Atp6v1e1 and Atp6v1c2 and Atp6v1g2 and Atp6v1a and Atp6v1b2) or (Atp6v1d and Atp6v1f and Atp6v1g2 and Atp6v1e1 and Atp6v1c2 and Atp6v1b1 and Atp6v1a and Atp6v1h) or (Atp6v1d and Atp6v1h and Atp6v1f and Atp6v1e1 and Atp6v1c1 and Atp6v1g2 and Atp6v1a and Atp6v1b2) or (Atp6v1d and Atp6v1f and Atp6v1h and Atp6v1a and Atp6v1e2 and Atp6v1g1 and Atp6v1c1 and Atp6v1b2) or (Atp6v1d and Atp6v1f and Atp6v1g2 and Atp6v1e2 and Atp6v1h and Atp6v1c1 and Atp6v1a and Atp6v1b2) or (Atp6v1d and Atp6v1f and Atp6v1g2 and Atp6v1b1 and Atp6v1e2 and Atp6v1h and Atp6v1a and Atp6v1c1) or (Atp6v1d and Atp6v1f and Atp6v1g2 and Atp6v1b1 and Atp6v1e2 and Atp6v1h and Atp6v1c1 and Atp6v1a) or (Atp6v1d and Atp6v1f and Atp6v1c1 and Atp6v1b1 and Atp6v1a and Atp6v1e2 and Atp6v1h and Atp6v1g3) or (Atp6v1d and Atp6v1f and Atp6v1g2 and Atp6v1e1 and Atp6v1c2 and Atp6v1a and Atp6v1h and Atp6v1b2) or (Atp6v1d and Atp6v1f and Atp6v1h and Atp6v1c1 and Atp6v1a and Atp6v1e2 and Atp6v1g1 and Atp6v1b2) or (Atp6v1d and Atp6v1f and Atp6v1g3 and Atp6v1c2 and Atp6v1e2 and Atp6v1h and Atp6v1a and Atp6v1b2) or (Atp6v1d and Atp6v1f and Atp6v1c1 and Atp6v1b1 and Atp6v1a and Atp6v1e2 and Atp6v1h and Atp6v1g1) or (Atp6v1d and Atp6v1f and Atp6v1e1 and Atp6v1c1 and Atp6v1b1 and Atp6v1a and Atp6v1h and Atp6v1g1) or (Atp6v1d and Atp6v1h and Atp6v1f and Atp6v1g2 and Atp6v1e1 and Atp6v1c2 and Atp6v1b1 and Atp6v1a) or (Atp6v1d and Atp6v1f and Atp6v1c2 and Atp6v1b1 and Atp6v1a and Atp6v1e2 and Atp6v1h and Atp6v1g1) or (Atp6v1d and Atp6v1f and Atp6v1g3 and Atp6v1e1 and Atp6v1c2 and Atp6v1b1 and Atp6v1a and Atp6v1h) or (Atp6v1d and Atp6v1f and Atp6v1g2 and Atp6v1b1 and Atp6v1e1 and Atp6v1a and Atp6v1h and Atp6v1c1) or (Atp6v1d and Atp6v1h and Atp6v1f and Atp6v1e1 and Atp6v1g2 and Atp6v1a and Atp6v1c1 and Atp6v1b2) or (Atp6v1d and Atp6v1h and Atp6v1f and Atp6v1b1 and Atp6v1e2 and Atp6v1g3 and Atp6v1a and Atp6v1c1) or (Atp6v1d and Atp6v1f and Atp6v1g2 and Atp6v1a and Atp6v1e2 and Atp6v1h and Atp6v1c1 and Atp6v1b2) or (Atp6v1d and Atp6v1h and Atp6v1f and Atp6v1c2 and Atp6v1b1 and Atp6v1e2 and Atp6v1g3 and Atp6v1a) or (Atp6v1d and Atp6v1h and Atp6v1f and Atp6v1g3 and Atp6v1b1 and Atp6v1e2 and Atp6v1a and Atp6v1c1) or (Atp6v1d and Atp6v1f and Atp6v1a and Atp6v1e2 and Atp6v1h and Atp6v1g3 and Atp6v1c1 and Atp6v1b2) or (Atp6v1d and Atp6v1f and Atp6v1g2 and Atp6v1c1 and Atp6v1b1 and Atp6v1a and Atp6v1e2 and Atp6v1h) or (Atp6v1d and Atp6v1h and Atp6v1f and Atp6v1e1 and Atp6v1c2 and Atp6v1b1 and Atp6v1a and Atp6v1g3) or (Atp6v1d and Atp6v1h and Atp6v1f and Atp6v1e1 and Atp6v1b1 and Atp6v1a and Atp6v1g1 and Atp6v1c1) or (Atp6v1d and Atp6v1h and Atp6v1f and Atp6v1e1 and Atp6v1a and Atp6v1g3 and Atp6v1c1 and Atp6v1b2) or (Atp6v1d and Atp6v1f and Atp6v1h and Atp6v1e1 and Atp6v1c2 and Atp6v1b1 and Atp6v1a and Atp6v1g1) or (Atp6v1d and Atp6v1f and Atp6v1b1 and Atp6v1a and Atp6v1e2 and Atp6v1h and Atp6v1g3 and Atp6v1c1) or (Atp6v1d and Atp6v1f and Atp6v1c2 and Atp6v1b1 and Atp6v1a and Atp6v1e2 and Atp6v1h and Atp6v1g3) or (Atp6v1d and Atp6v1h and Atp6v1f and Atp6v1g3 and Atp6v1e1 and Atp6v1c1 and Atp6v1b1 and Atp6v1a) or (Atp6v1d and Atp6v1f and Atp6v1g2 and Atp6v1b1 and Atp6v1e1 and Atp6v1c1 and Atp6v1a and Atp6v1h) or (Atp6v1d and Atp6v1h and Atp6v1f and Atp6v1g2 and Atp6v1e1 and Atp6v1c2 and Atp6v1a and Atp6v1b2) or (Atp6v1d and Atp6v1f and Atp6v1b1 and Atp6v1g3 and Atp6v1h and Atp6v1e1 and Atp6v1c1 and Atp6v1a)).
- CoA [cytosol] <=> CoA [lysosome]. CoA transport in lysosome via diffusion, no gene assigned.
- Choline phosphate [cytosol] <=> Choline phosphate [lysosome]. Choline phosphate intracellular transport, no gene assigned.
- Chondroitin sulfate A (GalNAc4S-GlcA) proteoglycan [extracellular space] => Chondroitin sulfate A (GalNAc4S-GlcA) proteoglycan [lysosome]. Chondroitin sulfate A transport, extracellular to lysosome, no gene assigned.
- Chondroitin sulfate B / dermatan sulfate (IdoA2S-GalNAc4S) proteoglycan [extracellular space] => Chondroitin sulfate B / dermatan sulfate (IdoA2S-GalNAc4S) proteoglycan [lysosome]. Chondroitin sulfate B transport, extracellular to lysosome, no gene assigned.
- Chondroitin sulfate C (GalNAc6S-GlcA) proteoglycan [extracellular space] => Chondroitin sulfate C (GalNAc6S-GlcA) proteoglycan [lysosome]. Chondroitin sulfate C transport, extracellular to lysosome, no gene assigned.
- Chondroitin sulfate D (GlcNAc6S-GlcA2S) proteoglycan [extracellular space] => Chondroitin sulfate D (GlcNAc6S-GlcA2S) proteoglycan [lysosome]. Chondroitin sulfate D transport, extracellular to lysosome, no gene assigned.
- Chondroitin sulfate E (GalNAc4,6diS-GlcA) proteoglycan [extracellular space] => Chondroitin sulfate E (GalNAc4,6diS-GlcA) proteoglycan [lysosome]. Chondroitin sulfate E transport, extracellular to lysosome, no gene assigned.
- D-Alanine [lysosome] + H+ [lysosome] <=> D-Alanine [cytosol] + H+ [cytosol]. D-alanine transport via proton symport (lysosome), encoded by LOC100765800 or LOC100766093.
- Cytidine [lysosome] <=> Cytidine [cytosol]. Cytidine facilated transport from lysosome, encoded by Slc29a3.
- 7,8-Dihydrofolate [cytosol] <=> 7,8-Dihydrofolate [lysosome]. Dihydrofolate reversible lysosomal transport, no gene assigned.
- Digalactosylceramide [cytosol] <=> Digalactosylceramide [lysosome]. Digalside hs intracellular transport, no gene assigned.
- L-Alanine [lysosome] + H+ [lysosome] <=> L-Alanine [cytosol] + H+ [cytosol]. L-alanine reversible transport via proton symport (lysosome), encoded by LOC100765800 or LOC100766093.
- Formaldehyde [lysosome] <=> Formaldehyde [cytosol]. Formaldehyde transport via diffusion (lysosomall), no gene assigned.
- L-Fucose [lysosome] => L-Fucose [cytosol]. L-fucose efflux from lysosome, no gene assigned.
- Galactosyl glucosyl ceramide [cytosol] <=> Galactosyl glucosyl ceramide [lysosome]. Galgluside hs intracellular transport, no gene assigned.
- D-galactosyl-N-acylsphingosine [cytosol] <=> D-galactosyl-N-acylsphingosine [lysosome]. Galactocerebroside intracellular transport, no gene assigned.
- D-Galactose [lysosome] => D-Galactose [cytosol]. Galactose efflux from lysosome, no gene assigned.
- Globoside [cytosol] <=> Globoside [lysosome]. Globoside intracellular transport, no gene assigned.
- D-Glucuronate [cytosol] + H+ [cytosol] <=> D-Glucuronate [lysosome] + H+ [lysosome]. Glucuronate transport into lysososme, encoded by Slc17a5.
- D-Glucose [lysosome] => D-Glucose [cytosol]. Glucose efflux from lysosome, no gene assigned.
- H2O [cytosol] <=> H2O [lysosome]. H2O transport, lysosomal, no gene assigned.
- Guanosine [lysosome] <=> Guanosine [cytosol]. Guanosine facilated transport from lysosome, encoded by Slc29a3.
- Hyaluronan [extracellular space] => Hyaluronan [lysosome]. Hyaluronan transport, extracellular to lysosome (EC 3.2.1.35), no gene assigned.
- L-Glutamate [lysosome] => L-Glutamate [cytosol]. Glutamate transport, lysosomal, no gene assigned.
- Hydrogen peroxide [cytosol] <=> Hydrogen peroxide [lysosome]. Hydrogen peroxide lysosomal transport via diffusion, no gene assigned.
- Heparan sulfate proteoglycan [extracellular space] => Heparan sulfate proteoglycan [lysosome]. Heparan sulfate transport, extracellular to lysosome, no gene assigned.
- Hypoxanthine [lysosome] <=> Hypoxanthine [cytosol]. Hypoxanthine facilated transport from lysosome, encoded by Slc29a3.
- H+ [cytosol] + L-Iduronate [cytosol] <=> H+ [lysosome] + L-Iduronate [lysosome]. Iduronate transport into lysososme, encoded by Slc17a5.
- Inosine [lysosome] <=> Inosine [cytosol]. Inosine facilated transport from lysosome, encoded by Slc29a3.
- Keratan sulfate II (core 2-linked) [extracellular space] => Keratan sulfate II (core 2-linked) [lysosome]. Keratan sulfate II (core 2) transport, extracellular to lysosome, no gene assigned.
- Keratan sulfate II (core 4-linked) [extracellular space] => Keratan sulfate II (core 4-linked) [lysosome]. Keratan sulfate II (core 4) transport, extracellular to lysosome, no gene assigned.
- Keratan sulfate I [extracellular space] => Keratan sulfate I [lysosome]. Keratan sulfate I transport, extracellular to lysosome, no gene assigned.
- Lactose [cytosol] => Lactose [lysosome]. Lactose transport from cytosol to lysosome (via autophagocytosis), no gene assigned.
- Glycine [lysosome] + H+ [lysosome] <=> Glycine [cytosol] + H+ [cytosol]. Glycine reversible transport via proton symport (lysosome), encoded by LOC100765800 or LOC100766093.
- D-Mannose [lysosome] => D-Mannose [cytosol]. Mannose efflux from lysosome, no gene assigned.
- Methanol [cytosol] <=> Methanol [lysosome]. Methanol transporter, lysosome, no gene assigned.
- N-Acetyl-beta-D-glucosaminyl-1,2-alpha-D-mannosyl-1,3-(N-acetyl-beta-D-glucosaminyl-1,2-alpha-D-mannosyl-1,6)-(N-acetyl-beta-D-glucosaminyl-1,4)-beta-D-mannosyl-1,4-N-acetyl-beta-D-glucosaminyl-R [extracellular space] => N-Acetyl-beta-D-glucosaminyl-1,2-alpha-D-mannosyl-1,3-(N-acetyl-beta-D-glucosaminyl-1,2-alpha-D-mannosyl-1,6)-(N-acetyl-beta-D-glucosaminyl-1,4)-beta-D-mannosyl-1,4-N-acetyl-beta-D-glucosaminyl-R [lysosome]. N2m2nmasn transport, extracellular to lysosome, no gene assigned.
- H+ [lysosome] + L-Proline [lysosome] <=> H+ [cytosol] + L-Proline [cytosol]. L-proline reversible transport via proton symport (lysosome), encoded by LOC100765800 or LOC100766093.
- H+ [lysosome] + D-Proline [lysosome] <=> H+ [cytosol] + D-Proline [cytosol]. D-proline reversible transport via proton symport (lysosome), encoded by LOC100765800 or LOC100766093.
- PA6 [extracellular space] => PA6 [lysosome]. S2l2fn2m2masn transport, extracellular to lysosome, no gene assigned.
- De-Fuc form of PA6 [extracellular space] => De-Fuc form of PA6 [lysosome]. S2l2n2m2masn transport, extracellular to lysosome, no gene assigned.
- Rtotal c [cytosol] <=> Rtotal c [lysosome]. Fatty acid intracellular transport, no gene assigned.
- Sulfatide galactocerebroside [cytosol] <=> Sulfatide galactocerebroside [lysosome]. Sgalside hs intracellular transport, no gene assigned.
- Sulfate [lysosome] <=> Sulfate [cytosol]. Sulfate transport (lysosome), no gene assigned.
- Sphingosine cytosol [cytosol] <=> Sphingosine cytosol [lysosome]. Sphingosine intracellular transport, no gene assigned.
- Sphingomyelin betaine [cytosol] <=> Sphingomyelin betaine [lysosome]. Sphingomyelin intracellular transport, no gene assigned.
- 5,6,7,8-Tetrahydrofolate [cytosol] <=> 5,6,7,8-Tetrahydrofolate [lysosome]. 5,6,7,8-Tetrahydrofolate transport, diffusion, lysosomal, no gene assigned.
- UDP-N-acetyl-D-galactosamine [cytosol] <=> UDP-N-acetyl-D-galactosamine [lysosome]. Udpacgal intracellular transport, no gene assigned.
- UDP [cytosol] <=> UDP [lysosome]. Udp intracellular transport, no gene assigned.
- Thymidine [lysosome] <=> Thymidine [cytosol]. Thymidine facilated transport from lysosome, encoded by Slc29a3.
- Uridine [lysosome] <=> Uridine [cytosol]. Uridine facilated transport from lysosome, encoded by Slc29a3.
- D-Xylose [lysosome] => D-Xylose [cytosol]. Xylose efflux from lysosome, no gene assigned.
- Arachidonic acid [lysosome] <=> Arachidonic acid [cytosol]. Transport reaction, no gene assigned.
- Hexadecanoate (n-C16:0) [lysosome] <=> Hexadecanoate (n-C16:0) [cytosol]. Transport reaction, no gene assigned.
- Chsterol c [lysosome] <=> Chsterol c [cytosol]. Vesicular transport, no gene assigned.
- L-Histidine [lysosome] => L-Histidine [cytosol]. Vesicular transport, no gene assigned.
- Stearidonic acid C18:4, n-3 [lysosome] <=> Stearidonic acid C18:4, n-3 [cytosol]. Solute carrier family 27 (fatty acid transporter), member 5 TCDB:4.C.1.1.5 TCDB:4.C.1.1.8, no gene assigned.
- Linoleic acid (all cis C18:2) n-6 [lysosome] => Linoleic acid (all cis C18:2) n-6 [endoplasmic reticulum]. Vesicular transport, no gene assigned.
- Linoleic acid (all cis C18:2) n-6 [lysosome] <=> Linoleic acid (all cis C18:2) n-6 [cytosol]. Vesicular transport, no gene assigned.
- Phosphate [lysosome] => Phosphate [cytosol]. Facilitated diffusion, no gene assigned.
- Alpha-Linolenic acid, C18:3, n-3 [cytosol] => Alpha-Linolenic acid, C18:3, n-3 [lysosome]. Vesicular transport, no gene assigned.
- Alpha-Linolenic acid, C18:3, n-3 [lysosome] => Alpha-Linolenic acid, C18:3, n-3 [endoplasmic reticulum]. Vesicular transport, no gene assigned.
- Dihomo-gamma-linolenic acid (n-6) [cytosol] => Dihomo-gamma-linolenic acid (n-6) [lysosome]. Vesicular transport, no gene assigned.
- Dihomo-gamma-linolenic acid (n-6) [lysosome] => Dihomo-gamma-linolenic acid (n-6) [endoplasmic reticulum]. Vesicular transport, no gene assigned.
- Gamma-linolenic acid [cytosol] => Gamma-linolenic acid [lysosome]. Vesicular transport, no gene assigned.
- Gamma-linolenic acid [lysosome] => Gamma-linolenic acid [endoplasmic reticulum]. Vesicular transport, no gene assigned.
- Octadecenoate (n-C18:1) [lysosome] => Octadecenoate (n-C18:1) [endoplasmic reticulum]. Vesicular transport, no gene assigned.
- Octadecenoate (n-C18:1) [lysosome] <=> Octadecenoate (n-C18:1) [cytosol]. Vesicular transport, no gene assigned.
- Hexadecenoate (n-C16:1) [cytosol] => Hexadecenoate (n-C16:1) [lysosome]. Vesicular transport, no gene assigned.

Subsystem: TRANSPORT, LYSOSOMAL